Pathway: 2-deoxy-D-ribose 1-phosphate degradation
Organism: Streptococcus pyogenes serotype M3 (strain SSI-1)

Class: Carbohydrate degradation

Sub-pathway: D-glyceraldehyde 3-phosphate and acetaldehyde from 2-deoxy-alpha-D-ribose 1-phosphate
Step 1 of 2: Phosphopentomutase, gene deoB (SPs1244), UniProt P0DA61, EC 5.4.2.7
  2-deoxy-alpha-D-ribose 1-phosphate = 2-deoxy-D-ribose 5-phosphate [RHEA:27658]
  alpha-D-ribose 1-phosphate = D-ribose 5-phosphate [RHEA:18793]
  Cofactors: Mn(2+)
  Location: Cytoplasm
  Evidence for the pathway: by sequence model
Step 2 of 2: Deoxyribose-phosphate aldolase, gene deoC (SPs0256), UniProt P0DA63, EC 4.1.2.4
  2-deoxy-D-ribose 5-phosphate = D-glyceraldehyde 3-phosphate + acetaldehyde [RHEA:12821]
  Location: Cytoplasm
  Evidence for the pathway: by sequence model
